glutathione amide:hydrogen-peroxide oxidoreductase
KEGG reaction R09563

## Equation
2 Glutathione amide + Hydrogen peroxide <=> Glutathione amide disulfide + 2 H2O

## Compounds
H2O (C00001, H2O)
Hydrogen peroxide (C00027, H2O2)
Glutathione amide (C19689, C10H18N4O5S)
Glutathione amide disulfide (C19690, C20H34N8O10S2)

## Substrate-product pairs
Glutathione amide / Glutathione amide disulfide (RC00011)

## Enzymes
glutathione amide-dependent peroxidase (EC 1.11.1.17)

## Cross-references
RHEA: 27440
